Pathway figure: Structural and functional understanding of the toll‐like receptors
Paper: Structural and functional understanding of the toll‐like receptors. Jinta Asami, et al. Protein Sci. 2021 Apr;30(4):761-772. PMC7980524, F1
Candidate Homo sapiens genes, from OCR of the figure and alias matching: TLR2, TLR3, TLR4, TLR5, TLR6, TLR7, TLR1, TLR8, TLR9, TLR10, MAL, LRR1, MYD88, TRAF6, IRF7, TRAF3, TBK1, IRF3

Caption: TLR signaling and domain organization of TLRs. (a) Schematic illustration of TLR signaling pathway and downstream effector molecules. The ligand of each TLR is shown on the side, respectively. Nucleic‐acids sensing TLRs are trafficked from the endoplasmic reticulum to the endolysosome by Unc93B1. TLR signaling is initiated by the ligand recognition, followed by the interaction with adaptor proteins, such as MyD88, MAL, TRIF, and TRAM. Finally, the downstream signaling induces the expression of inflammatory cytokines or type I interferons. (b) Schematic representation of full‐length TLR. Extracellular domain is composed of the N‐terminal (LRR‐NT), LRRs and the C‐terminal (LRR‐CT) regions, followed by a single transmembrane segment (TM) and an intracellular TIR domain (TIR). (c) Schematic representation of full‐length human TLR1‐10. The color scheme is the same as that used in (b). LRRs are numbered. TLR7‐9 contain a characteristic Z‐loop between LRR14 and LRR15. Residues are numbered based on reported structures and amino‐acid sequence alignment information, respectively. Residues of TLR10 are numbered based on UniProt
